Nicotine Use Disorder
Organism: Homo sapiens
Source: DisGeNet, disease

Members (13):
1. AHR, BDNF, CHRNA3, CHRNA5, CHRNA7, CXCL8, CYP2A6, DRD2, IL6, LCP1, LYSMD3, PLEKHG1, RPTOR